Metabolic flux changes resulting from the ΔackA and Δpta mutations in Haemophilus influenzae during growth on glucose‐containing CDM
Acetate‐Linked Energy Metabolism as a Determinant of Early Haemophilus influenzae Infection Fitness. Marufa Nasreen, et al. Microbiologyopen. 2026 Jun;15(3). PMC13265617, F5

Schematic representation of the metabolic flux changes resulting from the ΔackA and Δpta mutations in Haemophilus influenzae during growth on glucose‐containing CDM. Yellow boxes, substrates; purple boxes, pathway names; blue boxes, metabolic end‐products; yellow or orange metabolite names, accumulating metabolites; colored arrows, proposed reactions; black arrows, reactions with confirmed enzymes present in H. influenzae; partially transparent arrows or labels, inactive reactions or reactions with very low flux. Created in BioRender. https://BioRender.com/3gcmxhu. ATP, adenosine triphosphate; CDM, chemically defined medium; TCA, tricarboxylic acid cycle; WT, wild type
